Pathway figure: Epidermal growth factor receptor (EGFR): A rising star in the era of precision medicine of lung cancer
Paper: Epidermal growth factor receptor (EGFR): A rising star in the era of precision medicine of lung cancer. Xiaomin Liu, et al. Oncotarget. 2017 Jul 25;8(30):50209-50220. PMC5564844, F1
Possible Homo sapiens genes, matched automatically to the figure's text: EGFR, GRB2, PDK1

Caption: EGFR is a receptor protein that spans the cell membrane. TKI consists of N lobe and C lobe. EGFR-TKI competes with ATP for inhibition of this site. If the growth factor (ligand) binds to the receptor, it forms an asymmetric dimer. A variety of proteins associated with the phosphorylation of tyrosine, the downstream protein is constantly activated, as shown in chart the RAS-RAF-MAPK pathway and PI3K-AKT pathway.
